aspartate ammonia-lyase (Aspartate ammonia-lyase, aspA, UniProt P0AC38)

Organism: Escherichia coli K-12
EC: 4.3.1.1
Copies in the complex: 4

Reactions catalysed:
L-Aspartic acid => Fumaric acid + Ammonia
L-Aspartic acid => Fumaric acid + Ammonium

Function:
Involved in aspartate ammonia-lyase activity. L-aspartate = fumarate + NH(3).